Reaction: ADP + H2O <-> Phosphate + AMP (SABIO-RK)

Bos taurus: apyrase (EC 3.6.1.5), ENTPD1 (O18956). Source: Hydrolysis of P2-purinoceptor agonists by a purified ectonucleotidase from the bovine aorta, the ATP-diphosphohydrolase (PMID 8630086).
  ADP + H2O => AMP + Phosphate; tissue aorta; cofactor Ca2+; rate law Michaelis-Menten; pH 7.5, 37 °C; Km(ADP) 1.2e-05 ± 1.9e-06 M, Vmax 0.00027 ± 5e-06 mol s^-1 g^-1, concentration(ADP) 6e-06 to 0.0001 M, concentration(Ca2+) 0.008 M, concentration(unknown compound) 5e-05 mg/ml
  H2O + ADP => Phosphate + AMP; tissue aorta; inhibited by beta,gamma-Imido-ATP; cofactor Ca2+; rate law Competitive inhibition; pH 7.5, 37 °C; concentration(unknown compound) 5e-05 mg/ml, concentration(ADP) 1.25e-05 to 0.0001 M, Ki(beta,gamma-Imido-ATP) 1.35e-05 ± 1.8e-06 M, concentration(Ca2+) 0.008 M, concentration(beta,gamma-Imido-ATP) 2e-05 to 8e-05 M
Escherichia coli: Phosphoric monoester hydrolases (EC 3.1.3), cca (P06961). Source: The HD domain of the Escherichia coli tRNA nucleotidyltransferase has 2',3'-cyclic phosphodiesterase, 2'-nucleotidase, and phosphatase activities (PMID 15210699).
  ADP + H2O => AMP + Phosphate; activated by Ni2+; rate law Michaelis-Menten; recombinant; pH 7.5, 37 °C; concentration(ADP) 0.0001 to 0.01 M, Vmax 2.483e-05 ± 1.333e-06 mol s^-1 g^-1, Km(ADP) 0.00019 ± 2e-05 M, kcat/Km(ADP) 6530 M^-1 s^-1, kcat 1.24 ± 0.07 s^-1, concentration(Ni2+) 0.0006 M
Gallus gallus: apyrase (EC 3.6.1.5).
  ADP + H2O => Phosphate + AMP; pH 7.4, 37 °C; Km(ADP) 0.0053 M, concentration(Mg2+) 0.005 M
  ADP + H2O => Phosphate + AMP; pH 6.4, 37 °C; Km(ADP) 0.00072 M, concentration(Mg2+) 0.005 M
Glycine max: acid phosphatase (EC 3.1.3.2), PAP (Q09131). Source: Binuclear metal centers in plant purple acid phosphatases: Fe-Mn in sweet potato and Fe-Zn in soybean (PMID 10510276).
  ADP + H2O => AMP + Phosphate; tissue seed; cofactor Fe3+, Zn2+; 25 °C; Km(ADP) 6e-06 ± 1e-06 M, kcat/Km(ADP) 1.7e+07 M^-1 s^-1, kcat 100 ± 5 s^-1
Homo sapiens: acid phosphatase (EC 3.1.3.2), ACP5 (P13686). Source: Purification and characterization of a tartrate-resistant acid phosphatase from human osteoclastomas (PMID 2775236).
  ADP + H2O => AMP + Phosphate; tissue osteoclastoma cell; rate law Michaelis-Menten; pH 5.7, 25 °C; Km(ADP) 0.000333 M, concentration(ADP) 0.00025 to 0.004 M, concentration(unknown compound) 0.00025 to 0.004 M, kcat/Km(ADP) 220 M^-1 s^-1, kcat 73 s^-1
Homo sapiens: Phosphoric diester hydrolases (EC 3.1.4).
  H2O + ADP => AMP + Phosphate; rate law Michaelis-Menten; recombinant; pH 5, 37 °C; concentration(ADP) 0 to 0.005 M, kcat/Km(ADP) 1228 ± 140.1 M^-1 s^-1, concentration(unknown compound) 1e-06 M, Km(ADP) 0.0003058 ± 1.86e-05 M, Vmax 3.74e-08 ± 2e-08 M s^-1, kcat 0.374 ± 0.2 s^-1
Homo sapiens: nucleoside-triphosphatase (EC 3.6.1.15), NTPCR (Q9BSD7). Source: NMR structure and functional characterization of a human cancer-related nucleoside triphosphatase (PMID 17291528).
  ADP + H2O => Phosphate + AMP; rate law Michaelis-Menten; recombinant; pH 7, 25 °C; Km(ADP) 4.6e-05 ± 1.6e-05 M, kcat 0.0051 ± 0.0007 s^-1, kcat/Km(ADP) 110 ± 40 M^-1 s^-1, concentration(unknown compound) 5e-06 M, concentration(ADP) 8e-06 to 0.00015 M
Homo sapiens: apyrase (EC 3.6.1.5).
  H2O + ADP => Phosphate + AMP; rate law Michaelis-Menten; recombinant; pH 7.4, 37 °C; concentration(ADP) 2e-05 to 0.0015 M, Vmax 1.25e-05 ± 1.667e-07 mol s^-1 g^-1, Km(ADP) 2.2e-05 ± 1e-06 M, concentration(Ca2+) 0.005 M
Homo sapiens: apyrase (EC 3.6.1.5), ENTPD3 (O75355). Source: Comparative hydrolysis of P2 receptor agonists by NTPDases 1, 2, 3 and 8 (PMID 18404504).
  ADP + H2O => Phosphate + AMP; cofactor Ca2+; rate law Michaelis-Menten; recombinant; pH 7.4, 37 °C; concentration(Ca2+) 0.005 M, concentration(ADP) 2e-05 to 0.0015 M, Vmax 3e-06 ± 1.667e-07 mol s^-1 g^-1, Km(ADP) 3.1e-05 ± 1e-06 M
Homo sapiens: apyrase (EC 3.6.1.5), ENTPD3 (O75355). Source: Site-directed mutagenesis of a human brain ecto-apyrase: evidence that the E-type ATPases are related to the actin/heat shock 70/sugar kinase superfamily (PMID 9890913).
  ADP + H2O => Phosphate + AMP; tissue brain; rate law Michaelis-Menten; recombinant; pH 7.4, 37 °C; concentration(ADP) 9e-06 to 0.0025 M, Vmax 8.056e-06 ± 1.667e-07 mol s^-1 g^-1, Km(ADP) 9.6e-05 ± 6e-06 M
  H2O + ADP => AMP + Phosphate; tissue brain; Vmax 1.667e-06 ± 5.556e-08 mol s^-1 g^-1, Km(ADP) 3.6e-05 ± 4e-06 M, concentration(ADP) 9e-06 to 0.0025 M
  H2O + ADP => Phosphate + AMP; tissue brain; Vmax 7.222e-06 ± 5.556e-08 mol s^-1 g^-1, concentration(ADP) 9e-06 to 0.0025 M, Km(ADP) 9.7e-05 ± 4e-06 M
  ADP + H2O => Phosphate + AMP; tissue brain; concentration(ADP) 9e-06 to 0.0025 M, Km(ADP) 9.2e-05 ± 6e-06 M, Vmax 7.5e-06 ± 1.389e-07 mol s^-1 g^-1
Homo sapiens: apyrase (EC 3.6.1.5), ENTPD1 (P49961). Source: Purification and properties of human placental ATP diphosphohydrolase (PMID 8529670).
  ADP + H2O => AMP + Phosphate; tissue placenta; cofactor Mg2+; rate law Michaelis-Menten; pH 8, 30 °C; concentration(ADP) 0 to 0.0005 M, Km(ADP) 2e-05 M, concentration(Mg2+) 0.001 M
Homo sapiens: apyrase (EC 3.6.1.5), ENTPD8 (Q5MY95). Source: Molecular cloning and characterization of expressed human ecto-nucleoside triphosphate diphosphohydrolase 8 (E-NTPDase 8) and its soluble extracellular domain (PMID 16752921).
  H2O + ADP => AMP + Phosphate; tissue liver; cofactor Mg2+; recombinant; pH 7.5, 37 °C; concentration(unknown compound) 0.03 mg/ml, concentration(Mg2+) 0.0025 M, concentration(ADP) 0.0025 M, Km(ADP) 0.000127 ± 1.8e-05 M
  ADP + H2O => Phosphate + AMP; tissue liver; cofactor Ca2+; recombinant; pH 7.5, 37 °C; Km(ADP) 0.000177 ± 2.6e-05 M, concentration(ADP) 0.0025 M, concentration(Ca2+) 0.0025 M, concentration(unknown compound) 0.03 mg/ml
Homo sapiens: apyrase (EC 3.6.1.5), ENTPD2 (Q9Y5L3). Source: Functional expression of a cDNA encoding a human ecto-ATPase (PMID 10510450).
  ADP + H2O => Phosphate + AMP; tissue ECV304 cell; rate law Michaelis-Menten; recombinant; pH 7.4, 37 °C; Km(ADP) 0.000102 ± 3.3e-05 M, concentration(ADP) 1e-06 to 0.001 M
Ipomoea batatas: acid phosphatase (EC 3.1.3.2), PAP1 (Q9SE00). Source: Binuclear metal centers in plant purple acid phosphatases: Fe-Mn in sweet potato and Fe-Zn in soybean (PMID 10510276).
  H2O + ADP => Phosphate + AMP; tissue tuber; cofactor Mn2+, Fe3+; 25 °C; Km(ADP) 0.00018 ± 2e-06 M, kcat/Km(ADP) 1.1e+06 M^-1 s^-1, kcat 310 ± 1 s^-1
Lupinus luteus: acid phosphatase (EC 3.1.3.2). Source: Purification and characterization of acid phosphatase from yellow lupin (Lupinus luteus) seeds (PMID 9300805).
  ADP + H2O => AMP + Phosphate; tissue seed; Vmax 0.002167 ± 0.00065 katal g^-1, concentration(ADP) 0.005 M
Methanocaldococcus jannaschii: enzyme, patS (Q58378). Source: The Methanocaldococcus jannaschii protein Mj0968 is not a P-type ATPase (PMID 12753900).
  H2O + ADP => Phosphate + AMP
Mus musculus: apyrase (EC 3.6.1.5), Entpd1 (P55772). Source: Comparative hydrolysis of P2 receptor agonists by NTPDases 1, 2, 3 and 8 (PMID 18404504).
  ADP + H2O => AMP + Phosphate; cofactor Ca2+; rate law Michaelis-Menten; recombinant; pH 7.4, 37 °C; concentration(ADP) 2e-05 to 0.0015 M, Km(ADP) 1.3e-05 ± 1e-06 M, concentration(Ca2+) 0.005 M, Vmax 1.867e-05 ± 3.333e-07 mol s^-1 g^-1
Mus musculus: apyrase (EC 3.6.1.5), Entpd3 (Q8BFW6). Source: Cloning and characterization of mouse nucleoside triphosphate diphosphohydrolase-3 (PMID 15130768).
  ADP + H2O => AMP + Phosphate; tissue spleen; rate law Michaelis-Menten; recombinant; pH 7.4, 37 °C; Vmax 3.667e-06 ± 1.667e-07 katal g^-1, Km(ADP) 1.9e-05 ± 2e-06 M, concentration(ADP) 5e-06 to 0.0002 M, concentration(unknown compound) 0.064 mg/ml
Mus musculus: apyrase (EC 3.6.1.5), Entpd8 (Q8K0L2). Source: Cloning and characterization of mouse nucleoside triphosphate diphosphohydrolase-8 (PMID 15122917).
  H2O + ADP => AMP + Phosphate; cofactor Ca2+; rate law Michaelis-Menten; recombinant; pH 6.4, 37 °C; concentration(Ca2+) 0.005 M, concentration(ADP) 5e-06 to 0.0002 M, Vmax 1.583e-05 ± 1.333e-06 mol s^-1 g^-1, Km(ADP) 4.1e-05 ± 6e-06 M
Musa acuminata: acid phosphatase (EC 3.1.3.2). Source: Purification and characterization of banana fruit acid phosphatase (PMID 11800388).
  H2O + ADP => Phosphate + AMP; tissue fruit; rate law Michaelis-Menten; pH 5.8, 45 °C; Vmax/Km(ADP) 3.717 katal M^-1 g^-1, specific enz. activity 8.333e-08 to 3.333e-07 katal l^-1, Km(ADP) 0.00166 M, Vmax 0.006183 katal g^-1
Phaseolus vulgaris: acid phosphatase (EC 3.1.3.2), P80366. Source: Binuclear metal centers in plant purple acid phosphatases: Fe-Mn in sweet potato and Fe-Zn in soybean (PMID 10510276).
  H2O + ADP => Phosphate + AMP; cofactor Fe3+, Zn2+; 30 °C; kcat/Km(ADP) 7e+04 M^-1 s^-1, Km(ADP) 0.0074 ± 0.0018 M, kcat 530 ± 30 s^-1
Rattus norvegicus: apyrase (EC 3.6.1.5), Entpd8 (Q5DRK1). Source: Comparative hydrolysis of P2 receptor agonists by NTPDases 1, 2, 3 and 8 (PMID 18404504).
  H2O + ADP => Phosphate + AMP; cofactor Ca2+; rate law Michaelis-Menten; recombinant; pH 7.4, 37 °C; concentration(Ca2+) 0.005 M, Km(ADP) 0.000265 ± 2e-05 M, Vmax 1.017e-05 ± 5e-07 mol s^-1 g^-1, concentration(ADP) 2e-05 to 0.0015 M
Rattus norvegicus: Mn2+-dependent ADP-ribose/CDP-alcohol diphosphatase (EC 3.6.1.53).
  ADP + H2O => AMP + Phosphate; rate law Michaelis-Menten; recombinant; pH 7.5, 37 °C; kcat 3.1 s^-1, concentration(Mn2+) 0 to 0.0001 M, Km(Mn2+) 1e-06 to 4e-06 M, concentration(ADP) 0.0005 M
Rattus norvegicus: Mn2+-dependent ADP-ribose/CDP-alcohol diphosphatase (EC 3.6.1.53), Adprm (Q5M886). Source: Mn2+-dependent ADP-ribose/CDP-alcohol pyrophosphatase: a novel metallophosphoesterase family preferentially expressed in rodent immune cells (PMID 18352857).
  ADP + H2O => AMP + Phosphate; tissue liver; activated by Mn2+; rate law Michaelis-Menten; recombinant; pH 7.5, 37 °C; kcat 4.4 ± 0.2 s^-1, concentration(Mn2+) 0.0001 M, concentration(ADP) 0 to 0.002 M, Km(ADP) 0.000201 ± 3e-05 M, kcat/Km(ADP) 2.14e+04 M^-1 s^-1
Sus scrofa: apyrase (EC 3.6.1.5). Source: Identification and characterization of a novel hepatic canalicular ATP diphosphohydrolase (PMID 10681547).
  ADP + H2O => Phosphate + AMP; tissue liver; rate law Michaelis-Menten; pH 7.4, 37 °C; concentration(unknown compound) 6.8e-05 mg/ml, Vmax 0.0001417 mol s^-1 g^-1, Km(ADP) 0.0001 M, concentration(ADP) 2.5e-05 to 0.001 M
Sus scrofa: apyrase (EC 3.6.1.5). Source: Purification and characterization of NTPDase1 (ecto-apyrase) and NTPDase2 (ecto-ATPase) from porcine brain cortex synaptosomes (PMID 12899702).
  ADP + H2O => AMP + Phosphate; tissue brain; rate law Michaelis-Menten; pH 7.6, 37 °C; Km(ADP) 5.5e-06 ± 7e-08 M, concentration(ADP) 1e-05 to 0.002 M
Sus scrofa: apyrase (EC 3.6.1.5), ENTPD1 (Q9MYU4). Source: Purification and characterization of NTPDase1 (ecto-apyrase) and NTPDase2 (ecto-ATPase) from porcine brain cortex synaptosomes (PMID 12899702).
  ADP + H2O => AMP + Phosphate; tissue brain; rate law Michaelis-Menten; pH 7.6, 37 °C; concentration(ADP) 1e-05 to 0.002 M, Km(ADP) 9.5e-05 ± 1.3e-07 M
  ADP + H2O => Phosphate + AMP; tissue brain; inhibited by 1-Naphthol-3,6-disulfonic acid; rate law Competitive inhibition; pH 7.6, 37 °C; concentration(ADP) 0.002 M, Ki(1-Naphthol-3,6-disulfonic acid) 7e-05 ± 9e-07 M
  ADP + H2O => AMP + Phosphate; tissue brain; inhibited by Suramin; rate law Noncompetitive inhibition; pH 7.6, 37 °C; concentration(ADP) 0.002 M, Ki(Suramin) 0.0017 ± 4e-05 M
  ADP + H2O => AMP + Phosphate; tissue brain; inhibited by Azide; rate law Noncompetitive inhibition; pH 7.6, 37 °C; Ki(Azide) 0.005 ± 0.0007 M, concentration(ADP) 0.002 M
Sus scrofa: apyrase (EC 3.6.1.5), ENTPD1 (Q9MYU4). Source: Sequential hydrolysis of the gamma- and beta-phosphate groups of ATP by the ATP diphosphohydrolase from pig pancreas (PMID 6297588).
  H2O + ADP => AMP + Phosphate; tissue pancreas; rate law Michaelis-Menten; pH 8, 37 °C; concentration(unknown compound) 1.5e-05 mg/ml, Km(ADP) 5.6e-06 M, Vmax 0.0002333 mol s^-1 g^-1
  H2O + ADP => Phosphate + AMP; tissue pancreas; inhibited by ATP; rate law Competitive inhibition; pH 8, 37 °C; concentration(unknown compound) 1.5e-05 mg/ml, Ki(ATP) 3e-06 M